Polr3f (MGI:MGI:1924086)
GO-CAM causal activity model. Organism: Mus musculus.

Other statements:
- Polr3f (part of RNA polymerase III complex) [sequence orthology: GO_REF:0000008]